Pathway figure: Mechanism of action of sotatercept involves the binding and inhibition of Pro-proliferative activin-class ligands (Activin A, GDFs 8 and 11) which intrinsically promote cell growth and myocyte proliferation
Paper: The New Era of Pulmonary Hypertension: The Dawn of Disease Modification & Therapeutic Modalities. Noyan Ramazani, et al. J Cardiovasc Dev Dis. 2026 May;13(5). PMC13207494, F8
Text mining of the figure suggests these Homo sapiens genes: INHBA, INHBB, PAEP, BMP1, BMP2, BMP3, BMP4, BMP5, BMP6, BMP7, BMP8A, BMP8B, BMP10, BMP15, GDF1, GDF2, GDF3, GDF5, GDF6, GDF7, ACVR2B, ACVR1C, ACVR1B, TGFBR1, BMPR2, BMPR1B, ACVR1, BMPR1A, ACVRL1, ALK, SLPI, SMAD4, SMAD3

Caption: The mechanism of action of sotatercept involves the binding and inhibition of Pro-proliferative activin-class ligands (Activin A, GDFs 8 and 11) which intrinsically promote cell growth and myocyte proliferation. The inhibition of activin and GDFs by sotatercept leads to downstream prevention and deactivation of ActRIIA/B and the pSmad2/3 pathway. This in turn causes downregulation of endogenous BMP antagonists, Gremlin-1 and noggin. This causes a reflex which allows the support of growth-inhibiting pathways via the anti-proliferative BMPs to dominate causing activation of BMPR-II thereby reversing vascular remodeling and decreasing elevated pulmonary arterial pressure. Reprinted/adapted with permission from Ref. [120]
